MNXR202206: reaction in the MetaNetX namespace

Reaction: 9-hydroxy-octadecanoate (MNXM104659) + 1-hexadecanoyl-2,3-di-(9Z)-octadecenoyl-sn-glycerol (MNXM728553) = 2,3-di-(9Z)-octadecenoyl-sn-glycerol (MNXM145611) + 9-hexadecanoyloxy-octadecanoate (MNXM156538)
Mass and charge balanced.

The same reaction in each source database:
- Rhea 75015: 1-hexadecanoyl-2,3-di-(9Z)-octadecenoyl-sn-glycerol + 9-hydroxy-octadecanoate = 9-hexadecanoyloxy-octadecanoate + 2,3-di-(9Z)-octadecenoyl-sn-glycerol
